Reactive‑oxygen-species (ROS) pathway triggered by natural phenolics in bacterial cells
Natural phenolics as multitarget antimicrobials for food preservation: mechanisms of action. Lei Zhao, et al. Food Chem X. 2025 Oct;31(NA). PMC12495347, F2

Reactive‑oxygen-species (ROS) pathway triggered by natural phenolics in bacterial cells.Redox-active phenolics—illustrated here with gallic acid, BDMC and EGCG—undergo autoxidation or metal-phenolic (Fenton-like) reactions to generate O₂−, H₂O₂ and •OH. The accumulated ROS initiate lipid-peroxidation cascades that weaken the membrane, oxidise key enzymes, and produce DNA lesions (e.g., 8-OHdG), collectively driving stress responses and cell death. DCFH-DA fluorescence is shown as the standard in vitro validation of ROS elevation
